An enzyme

## Reaction
- (-)-secoisolariciresinol + 2 NAD+ = (-)-matairesinol + 2 NADH + 2 H+

## Reactions in KEGG
- Secoisolariciresinol + 2 NAD+ <=> Matairesinol + 2 NADH + 2 H+ (R10129)

## Substrates
- (-)-secoisolariciresinol; NAD+

## Products
- (-)-matairesinol; NADH; H+

## Pathways
- Biosynthesis of various plant secondary metabolites (map00999)
- Metabolic pathways (map01100)
- Biosynthesis of secondary metabolites (map01110)

This enzyme is secoisolariciresinol dehydrogenase.
EC 1.1.1.331
Class: Oxidoreductases > Acting on the CH-OH group of donors > With NAD+ or NADP+ as acceptor
Systematic name: (-)-secoisolariciresinol:NAD+ oxidoreductase

## Comment
- Isolated from the plants Forsythia intermedia [1] and Podophyllum peltatum [1-3]. An intermediate lactol is detected in vitro.

## Orthologs
- secoisolariciresinol dehydrogenase (SDH, K19650)

## History
- EC 1.1.1.331 created 2012

## References
- Xia ZQ et al. Secoisolariciresinol dehydrogenase purification, cloning, and functional expression. Implications for human health protection. J Biol Chem 276:12614-23 (2001) PMID:11278426
- Youn B et al. Crystal structures of apo-form and binary/ternary complexes of Podophyllum secoisolariciresinol dehydrogenase, an enzyme involved in formation of health-protecting and plant defense lignans. J Biol Chem 280:12917-26 (2005) PMID:15653677
- Moinuddin SG et al. Secoisolariciresinol dehydrogenase: mode of catalysis and stereospecificity of hydride transfer in Podophyllum peltatum. Org Biomol Chem 4:808-16 (2006) PMID:16493463
